Emerfetamab (USAN)
KEGG drug D12141

Properties:
  Formula: C4707H7205N1271O1483S39
  Exact mass: 106510.6556
  Mol weight: 106576.81
  Type: Peptide Monoclonal antibody
  Sequence: QVQLVQSGAE VKKPGESVKV SCKASGYTFT NYGMNWVKQA PGQCLEWMGW INTYTGEPTY ADKFQGRVTM TTDTSTSTAY MEIRNLGGDD TAVYYCARWS WSDGYYVYFD YWGQGTSVTV SSGGGGSGGG GSGGGGSDIV MTQSPDSLTV SLGERTTINC KSSQSVLDSS TNKNSLAWYQ QKPGQPPKLL LSWASTRESG IPDRFSGSGS GTDFTLTIDS PQPEDSATYY CQQSAHFPIT FGCGTRLEIK SGGGGSEVQL VESGGGLVQP GGSLKLSCAA SGFTFNKYAM NWVRQAPGKG LEWVARIRSK YNNYATYYAD SVKDRFTISR DDSKNTAYLQ MNNLKTEDTA VYYCVRHGNF GNSYISYWAY WGQGTLVTVS SGGGGSGGGG SGGGGSQTVV TQEPSLTVSP GGTVTLTCGS STGAVTSGNY PNWVQQKPGQ APRGLIGGTK FLAPGTPARF SGSLLGGKAA LTLSGVQPED EAEYYCVLWY SNRWVFGGGT KLTVLGGGGD KTHTCPPCPA PELLGGPSVF LFPPKPKDTL MISRTPEVTC VVVDVSHEDP EVKFNWYVDG VEVHNAKTKP CEEQYGSTYR CVSVLTVLHQ DWLNGKEYKC KVSNKALPAP IEKTISKAKG QPREPQVYTL PPSREEMTKN QVSLTCLVKG FYPSDIAVEW ESNGQPENNY KTTPPVLDSD GSFFLYSKLT VDKSRWQQGN VFSCSVMHEA LHNHYTQKSL SLSPGKGGGG SGGGGSGGGG SGGGGSGGGG SGGGGSDKTH TCPPCPAPEL LGGPSVFLFP PKPKDTLMIS RTPEVTCVVV DVSHEDPEVK FNWYVDGVEV HNAKTKPCEE QYGSTYRCVS VLTVLHQDWL NGKEYKCKVS NKALPAPIEK TISKAKGQPR EPQVYTLPPS REEMTKNQVS LTCLVKGFYP SDIAVEWESN GQPENNYKTT PPVLDSDGSF FLYSKLTVDK SRWQQGNVFS CSVMHEALHN HYTQKSLSLS PGK (Disulfide bridge: 22-96, 44-243, 160-231, 278-354, 418-486, 515-772, 518-775, 550-610, 581-591, 656-714, 807-867, 838-848, 913-971)

Efficacy:
  Antineoplastic, Anti-CD33 antibody

Targets:
  CD33 (SIGLEC3)

Pathways of the targets:
  Hematopoietic cell lineage (hsa04640)

Classification:
  Target-based classification of drugs > Cell surface molecules and ligands > Cell adhesion molecules: Ig superfamiy > SIGLEC family > CD33 (SIGLEC3)

Comment:
  Treatment of patients with acute myeloid leukemia

Cross-references:
  CAS: 2250261-27-7
  PubChem: 497620554
